Reaction: GDP-L-fucose + Gal-TypeIIA glycolipid <=> GDP + Type IIIH glycolipid
KEGG reaction R06031

Equation:
GDP-L-fucose + Gal-TypeIIA glycolipid <=> GDP + Type IIIH glycolipid

Pathways:
- Glycosphingolipid biosynthesis - lacto and neolacto series (map00601)
- Metabolic pathways (map01100)

Enzymes:
- type 1 galactoside alpha-(1,2)-fucosyltransferase (EC 2.4.1.69)

Orthologs:
- galactoside 2-L-fucosyltransferase 1/2 (FUT1_2, K00718): human FUT1, FUT2
